MNXR153944: 3R 3 Hydroxypentanoyl CoA reductase

Reaction: 3 Oxopentanoyl CoA (MNXM1091932) + NADPH (MNXM738702) = 3-Hydroxypentoyl-CoA (MNXM147789) + NADP(+) (MNXM5)
Not balanced or not checked.
Compounds:
- 3 Oxopentanoyl CoA (MNXM1091932; biggM:3oxptcoa)
- NADPH (MNXM738702; chebi:57783), C21H26N7O17P3, charge -4, SMILES NC(=O)C1=CN([C@@H]2O[C@H](COP(=O)([O-])OP(=O)([O-])OC[C@H]3O[C@@H](N4C=NC5=C4N=CN=C5N)[C@H](OP(=O)([O-])[O-])[C@@H]3O)[C@@H](O)[C@H]2O)C=CC1
- 3-Hydroxypentoyl-CoA (MNXM147789; biggM:3hptcoa)
- NADP(+) (MNXM5; chebi:58349), C21H25N7O17P3, charge -3, SMILES NC(=O)C1=CC=C[N+]([C@@H]2O[C@H](COP(=O)([O-])OP(=O)([O-])OC[C@H]3O[C@@H](N4C=NC5=C4N=CN=C5N)[C@H](OP(=O)([O-])[O-])[C@@H]3O)[C@@H](O)[C@H]2O)=C1

The same reaction in each source database:
- BiGG 3HPTNCOAR (3R 3 Hydroxypentanoyl CoA reductase): H+ + Nicotinamide adenine dinucleotide phosphate - reduced + 3 Oxopentanoyl CoA = Nicotinamide adenine dinucleotide phosphate + 3-Hydroxypentoyl-CoA
